Pathway figure: Proposed model of the role of TOX in innate lymphoid cell development
Paper: The Role of TOX in the Development of Innate Lymphoid Cells. Corey R. Seehus, et al. Mediators Inflamm. 2015;2015:243868. PMC4628649, F2
Candidate Homo sapiens genes, from OCR of the figure and alias matching: MT-TK, ID2, TOX, IL7R, NFIL3, TF

Caption: Proposed model of the role of TOX in innate lymphoid cell development. We propose that IL7Rlo cells represent a CLP to CHILP transitional cell population that requires TOX for progression. Notch signaling in CLP may initiate ILC differentiation but is terminated upon downregulation of Notch at the IL7Rlo transitional stage, and TOX could influence regulation of Notch gene targets. The NK cell lineage originates from a pre-CHILP stage (EILP), possibly via the αLP progenitor that is also TOX dependent. In the absence of TOX, rNKp cells fail to develop, but a population of Lin−CD122+ cells of unknown origin or function remains. Development of tissue resident NK cells is less affected by loss of TOX than are cNK cells, possibly indicative of a distinct pathway of development. Similarly, ILC3s are found in the gut of TOX-deficient mice, but whether this is due to a TOX-independent pathway of development or homeostatic proliferation is not clear.
